Organism: Mus musculus
Source: miRTarBase
Content: experimentally tested microRNA to target interactions; genes are those of the organism named

Weak evidence from HITS-CLIP, PMID 19536157 (1):
Pclaf

Weak evidence from HITS-CLIP, PMID 21258322 (7):
Il5ra Irak4 Kbtbd2 Tmc7 Tox4 Zfp558 Zfp874b

Weak evidence from HITS-CLIP, PMID 23142080 (3):
Pik3r1 Ing3 Scoc

Weak evidence from HITS-CLIP, PMID 25083871 (31):
- Tec (tec protein tyrosine kinase)
- Slc35a3 (solute carrier family 35 (UDP-N-acetylglucosamine (UDP-GlcNAc) transporter), member 3)
- Or52n4 (olfactory receptor family 52 subfamily N member 4)
- Zcchc10 (zinc finger, CCHC domain containing 10)
- Cdk7 (cyclin dependent kinase 7)
- Zfp780b (zinc finger protein 780B)
- Acr (acrosin prepropeptide)
- Rasa2 (RAS p21 protein activator 2)
- Spry1 (sprouty RTK signaling antagonist 1)
- Cecr2 (CECR2, histone acetyl-lysine reader)
- Igsf3 (immunoglobulin superfamily, member 3)
- Vegfa (vascular endothelial growth factor A)
- Rab3gap2 (RAB3 GTPase activating protein subunit 2)
- Alg6 (ALG6 alpha-1,3-glucosyltransferase)
- Nectin1 (nectin cell adhesion molecule 1)
- Casp8 (caspase 8)
- 2610008E11Rik (RIKEN cDNA 2610008E11 gene)
- Pkib (protein kinase inhibitor beta, cAMP dependent, testis specific)
- Npr3 (natriuretic peptide receptor 3)
- Crebrf (CREB3 regulatory factor)
- B3gnt2 (UDP-GlcNAc:betaGal beta-1,3-N-acetylglucosaminyltransferase 2)
- Thnsl1 (threonine synthase-like 1 (bacterial))
- Myf5 (myogenic factor 5)
- Foxq1 (forkhead box Q1)
- Trak2 (trafficking protein, kinesin binding 2)
- Tfap2b (transcription factor AP-2 beta)
- Nedd4l (neural precursor cell expressed, developmentally down-regulated gene 4-like)
- F3 (coagulation factor III, tissue factor)
- Zbtb8b (zinc finger and BTB domain containing 8b)
- Paxbp1 (PAX3 and PAX7 binding protein 1)
- Mttp (microsomal triglyceride transfer protein)

microRNA: mmu-miR-539-3p
